Relations of Homo sapiens PIK3C3 in Comparative Toxicogenomics Database, through Pathway Commons
Gene-to-gene relations here were derived automatically, often by joining two papers through a shared chemical. They need not mean that one gene acts on the other.

PIK3C3 changes the state of BECN1 [PMID 18628207]; CASP3 [PMID 20104024]; CASP8 [PMID 20104024]; CASP9 [PMID 20104024]; CYCS [PMID 20525898].
PIK3C3 has its expression controlled by INS [PMID 28628672].
PIK3C3 has its state changed by AKR1C3 [PMID 20525898, 21910479]; AKR7A2 [PMID 20525898, 21910479]; ALB [PMID 11961005, 20525898]; ALOX5 [PMID 10698703, 20525898]; AOC3 [PMID 16081681, 20525898]; APP [PMID 12192006, 20525898, 24276282]; ATP7A [PMID 20525898, 29058724]; BECN1 [PMID 18628207]; CAT [PMID 7491977, 9825118, 11297530, 11641398, 18930813, 19231354 and 7 more]; CSF2 [PMID 20525898, 37871686]; CYP1A1 [PMID 20525898, 25061110]; CYP1A2 [PMID 20525898, 25061110]; CYP2C9 [PMID 20525898, 25061110]; CYP2D6 [PMID 20525898, 25061110]; CYP2E1 [PMID 20525898, 25061110]; CYP3A4 [PMID 20525898, 25061110]; CYP4A11 [PMID 20525898, 25061110]; DCXR [PMID 20525898, 28595002]; FLOT1 [PMID 22669515, 32061152]; FLOT2 [PMID 22669515, 32061152]; GPX1 [PMID 8824885, 20525898]; HTN3 [PMID 18975018, 20525898]; IAPP [PMID 20525898, 23793354]; IFNG [PMID 20525898, 24518246]; IGF1 [PMID 20525898, 22843358].
PIK3C3 has its state changed by IL13 [PMID 20525898, 24518246]; IL1B [PMID 10802230, 20525898]; INS [PMID 20525898, 22031853]; MEG3 [PMID 32057180]; NQO1 [PMID 9343371, 15044633, 20525898]; POR [PMID 20525898, 20561902, 21215309, 25061110, 27558805, 29058724]; PRDX1 [PMID 20525898]; PRKCD [PMID 20525898, 25523949]; PRNP [PMID 17112476, 20525898]; SIRT6 [PMID 20525898, 36356655]; SLC45A4 [PMID 20525898, 29058724]; SNCA [PMID 20525898]; SOD1 [PMID 8824885, 20525898]; SOD2 [PMID 10464329, 11297530, 12538496, 16162655, 16910777, 18930813 and 5 more]; TNF [PMID 7534305, 9374527, 10802230, 12723939, 19608869, 20525898 and 1 more]; VEGFA [PMID 20525898, 31162603].
PIK3C3 is affected by 2,3,7,8-tetrachlorodibenzodioxine [PMID 11007951, 21215274]; 3-isobutyl-1-methyl-7H-xanthine [PMID 28628672]; 3-methyladenine [PMID 20525898, 25622137, 32061152]; 4,4'-sulfonyldiphenol [PMID 28628672]; Arsenic Trioxide [PMID 34042274]; CCCP [PMID 24879156]; Enterolactone [PMID 19167446]; FR900359 [PMID 37730182]; Glyphosate [PMID 31874349]; Lactic Acid [PMID 30851411]; N,N,N',N'-tetrakis(2-pyridylmethyl)ethylenediamine [PMID 12756304]; Schizandrin A [PMID 32057180]; acrylamide [PMID 28959563, 32763439]; aflatoxin B1 [PMID 27153756]; aristolochic acid A [PMID 33212167]; benzo[a]pyrene [PMID 30157460]; benzo[a]pyrene diol epoxide I [PMID 20018196]; benzo[e]pyrene [PMID 30157460]; bisphenol F [PMID 28628672]; cadmium dichloride [PMID 33127495]; calciol [PMID 18628207]; ceritinib [PMID 35803438]; chenodeoxycholic acid [PMID 32152650]; cisplatin [PMID 27392435]; cobalt dichloride [PMID 19376846].
PIK3C3 is affected by coumestrol [PMID 19167446]; cycloheximide [PMID 11007951]; cyclosporin A [PMID 32152650]; cyfluthrin [PMID 32028016]; cypermethrin [PMID 32028016]; deoxycholic acid [PMID 32152650]; dexamethasone [PMID 28628672]; dicrotophos [PMID 28302478]; emodin [PMID 16045814]; glycochenodeoxycholic acid [PMID 32152650]; glycocholic acid [PMID 32152650]; glycodeoxycholic acid [PMID 32152650]; gossypetin [PMID 25622137]; hydrogen peroxide [PMID 20525898]; hydroquinone [PMID 31256213]; indometacin [PMID 28628672]; ivermectin [PMID 32959892]; metformin [PMID 32589349]; methapyrilene [PMID 30157460]; methotrexate [PMID 24449571]; methyl methanesulfonate [PMID 23649840]; methylmercury chloride [PMID 28001369]; nefazodone [PMID 32152650]; paraquat [PMID 32306690]; perfluorobutyric acid [PMID 37806615].
PIK3C3 is affected by perfluorooctanoic acid [PMID 26879310, 37806615]; pioglitazone [PMID 32589349]; quercetin [PMID 25293876]; rotenone [PMID 33512557]; silicon dioxide [PMID 32061152]; silver molecular entity [PMID 29703973]; sodium arsenite [PMID 30528433]; sunitinib [PMID 31533062]; tebufenpyrad [PMID 33512557]; valproic acid [PMID 29154799].
PIK3C3 is in a complex with BECN1 [PMID 14681455, 16467569, 16799551]; PRKN.